MNXR193053: bile acid CoA-transferase

Reaction: choloyl-CoA (MNXM1104082) + 7beta-hydroxy-3-oxochol-4-enate (MNXM1132314) = cholate (MNXM1371683) + 7beta-hydroxy-3-oxochol-4-en-24-oyl-CoA (MNXM164392)
Mass and charge balanced.
Compounds:
- choloyl-CoA (MNXM1104082; chebi:57373), C45H70N7O20P3S, charge -4, SMILES C[C@H](CCC(=O)SCCNC(=O)CCNC(=O)[C@H](O)C(C)(C)COP(=O)([O-])OP(=O)([O-])OC[C@H]1O[C@@H](N2C=NC3=C2N=CN=C3N)[C@H](O)[C@@H]1OP(=O)([O-])[O-])[C@H]1CC[C@H]2[C@@H]3[C@H](O)C[C@@H]4C[C@H](O)CC[C@]4(C)[C@H]3C[C@H](O)[C@]12C
- 7beta-hydroxy-3-oxochol-4-enate (MNXM1132314; metacycM:CPD-23245), C24H35O4, charge -1, SMILES C[C@H](CCC(=O)[O-])[C@H]1CC[C@H]2[C@@H]3[C@@H](O)CC4=CC(=O)CC[C@]4(C)[C@H]3CC[C@]12C
- cholate (MNXM1371683; chebi:29747), C24H39O5, charge -1, SMILES C[C@H](CCC(=O)[O-])[C@H]1CC[C@H]2[C@@H]3[C@H](O)C[C@@H]4C[C@H](O)CC[C@]4(C)[C@H]3C[C@H](O)[C@]12C
- 7beta-hydroxy-3-oxochol-4-en-24-oyl-CoA (MNXM164392; chebi:140638), C45H66N7O19P3S, charge -4, SMILES C[C@H](CCC(=O)SCCNC(=O)CCNC(=O)[C@H](O)C(C)(C)COP(=O)([O-])OP(=O)([O-])OC[C@H]1O[C@@H](N2C=NC3=C2N=CN=C3N)[C@H](O)[C@@H]1OP(=O)([O-])[O-])[C@H]1CC[C@H]2[C@@H]3[C@@H](O)CC4=CC(=O)CC[C@]4(C)[C@H]3CC[C@]12C
EC numbers: 2.8.3.25 (bile acid CoA-transferase)

The same reaction in each source database:
- MetaCyc RXN-21344: 7beta-hydroxy-3-oxochol-4-en-24-oyl-CoA + cholate => 7beta-hydroxy-3-oxochol-4-enate + choloyl-CoA
